Pathway figure: On the Computations Analyzing Natural Optic Flow: Quantitative Model Analysis of the Blowfly Motion Vision Pathway
Paper: On the Computations Analyzing Natural Optic Flow: Quantitative Model Analysis of the Blowfly Motion Vision Pathway. J. P. Lindemann, et al. J Neurosci. 2005 Jul 6;25(27):6435-6448. PMC6725274, F1

Caption: Schematic of the model of the visual motion pathway of the blowfly and the various modules from which it is composed. The basic modules are labeled by white capsules; their elaborated counterparts are labeled by gray capsules. a, Impulse response of the low-pass filter approximating the dynamical properties of the photoreceptors. b, Impulse response of the LMC/photoreceptor linear filter. c, Basic correlation-type motion detector. d, High-pass filter elaboration of the motion detector. e, The weight field of the local sensitivity distribution of the right model HSE (contour plot in cylindrical projection; brighter areas indicate greater sensitivities) is the same for all model variations; the frontal equatorial viewing direction is at 0° azimuth and elevation, and the left HSE is mirror symmetric. f, Linear dendritic summation of positive and negative detector output. g, Circuit representation of the passive membrane model. g0, Leak conductance of the pooling neuron; ge and gi, excitatory and inhibitory synaptic conductances driven by the output of the multiplication after rectification; E0, Ee, and Ei, corresponding reversal potentials. The model referred to here as the “basic model” is composed of the components a, c, e, and f. The most elaborated version, composed from b, d, e, and g, can be parameterized to fit the neuronal data best. lp, First-order linear low-pass filter; M, algebraic multiplication; hp, first-order high-pass filter.
